Pathway: L-threonine biosynthesis
Organism: Pseudomonas aeruginosa (strain ATCC 15692 / DSM 22644 / CIP 104116 / JCM 14847 / LMG 12228 / 1C / PRS 101 / PAO1)

Class: Amino-acid biosynthesis

Sub-pathway: L-threonine from L-aspartate
Step 1 of 5: Aspartokinase, gene lysC (PA0904), UniProt O69077, EC 2.7.2.4
  L-aspartate + ATP = 4-phospho-L-aspartate + ADP [RHEA:23776]
Step 2 of 5: Aspartate-semialdehyde dehydrogenase, gene asd (PA3117), UniProt Q51344, EC 1.2.1.11
  L-aspartate 4-semialdehyde + phosphate + NADP(+) = 4-phospho-L-aspartate + NADPH + H(+) [RHEA:24284] PMID:12071715
  Function: Catalyzes the NADPH-dependent formation of L-aspartate-semialdehyde (L-ASA) by the reductive dephosphorylation of L-aspartyl-4-phosphate.
Step 3 of 5: Homoserine dehydrogenase, gene hom (PA3736), UniProt P29365, EC 1.1.1.3
  L-aspartate 4-semialdehyde + NADPH + H(+) => L-homoserine + NADP(+) [RHEA:15761]
  L-aspartate 4-semialdehyde + NADH + H(+) => L-homoserine + NAD(+) [RHEA:15757]
  Cofactors: a metal cation
  Regulation: Feedback inhibition by threonine.
  Evidence for the pathway: by similarity
Step 4 of 5: Homoserine kinase, gene thrB (PA5495), UniProt P29364, EC 2.7.1.39
  L-homoserine + ATP = O-phospho-L-homoserine + ADP + H(+) [RHEA:13985]
Step 5 of 5: Threonine synthase, gene thrC (PA3735), UniProt P29363, EC 4.2.3.1
  O-phospho-L-homoserine + H2O = L-threonine + phosphate [RHEA:10840]
  Cofactors: pyridoxal 5'-phosphate
  Function: Catalyzes the gamma-elimination of phosphate from L-phosphohomoserine and the beta-addition of water to produce L-threonine.
